Source: MetaCyc pathway diagram

Processes:
1. H2O + a ceramide => a sphingoid base + a fatty acid
   catalysed by: ceramidase [endoplasmic reticulum]
2. a sphingoid base + ATP => a sphingoid 1-phosphate + H+ + ADP
   catalysed by: At4G21540
3. a sphingoid 1-phosphate => O-phosphoethanolamine + an aldehyde
   catalysed by: sphingoid 1-phosphate lyase [endoplasmic reticulum membrane]

The pathway described above is: ceramide degradation (generic)

Identifier: PWY-6483
